EC 1.14.14.17: squalene monooxygenase (BRENDA) (part 2 of 3)

Ruckenstuhl, C.; Lang, S.; Poschenel, A.; Eidenberger, A.; Baral, P.K.; Kohut, P.; Hapala, I.; Gruber, K.; Turnowsky, F. Characterization of squalene epoxidase of Saccharomyces cerevisiae by applying terbinafine-sensitive variants (2007), Antimicrob. Agents Chemother., 51, 275-284.
Organisms: Saccharomyces cerevisiae
Protein: gene ERG1
Natural substrates and products: squalene + AH2 + O2 -> (S)-squalene-2,3-epoxide + A + H2O
Cofactors: FAD (contains two FAD domains)
Inhibitors (-): terbinafine (specific inhibition in a noncompetitive manner)
Variants: D335F (mutation in FAD II binding site, nonfunctional enzyme); D335F (random mutagenesis, mutation in the FADII site, inactive mutant); D335P (mutation in FAD II binding site, nonfunctional enzyme); D335P (random mutagenesis, mutation in the FADII site, inactive mutant); D335W (mutation in FAD II binding site, nonfunctional enzyme); D335W (random mutagenesis, mutation in the FADII site, inactive mutant); G210A (mutation in nucleotide binding site, nonfunctional enzyme); G210A (random mutagenesis, mutation in the NB site, inactive mutant); G25S (mutation in FAD I binding site, nonfunctional enzyme); G25S (random mutagenesis, mutation in the FADI site, inactive mutant); G30S (decrease in enzyme activity, sevenfold increase in enzyme mRNA level. Cells exhibit altered sterol composition and increased sensitivity to allylamines and other ergosterol biosynthesis inhibitors); G30S (random mutagenesis, the mutant shows highly reduced activity compared to the wild-type enzyme, but a 7fold increased erg1 mRNA level and altered ergosterol composotion, the mutation renders KLN1 more sensitive not only to allylamines but also to other ergosterol biosynthesis inhibitors); L37P (decrease in enzyme activity, sevenfold increase in enzyme mRNA level. Cells exhibit altered sterol composition and increased sensitivity to allylamines and other ergosterol biosynthesis inhibitors); L37P (random mutagenesis, the mutant shows highly reduced activity compared to the wild-type enzyme, but a 7fold increased erg1 mRNA level and altered ergosterol composotion, the mutation renders KLN1 more sensitive not only to allylamines but also to other ergosterol biosynthesis inhibitors); isolation of erg1 allele mutants that confer increased terbinafine sensitivity or that show a lethal phenotype when they are expressed in erg1-knockout strain KLN1, overview; R269G (decrease in enzyme activity. Cells exhibit increased sensitivity to allylamines, but not to other ergosterol biosynthesis inhibitors); R269G (random mutagenesis, the mutant shows reduced activity compared to the wild-type enzyme and a 5-10fold increase in allylamine sensitivity but no cross-sensitivity to the other ergosterol biosynthesis inhibitors)
Subunits: enzyme structure homology modelling using the crystal structure of p-hydroxybenzoate hydroxylase, PHBH, from Pseudomonas fluorescens
pH optimum: 7.4 (assay at)
Temperature optimum: 25 °C (assay at)
Crystal structure: homology model of enzyme based on p-hydroxybenzoate hydroxylase from Pseudomonas fluorescens
Cloning: expression of wild-type and mutant enzymes in erg1-knockout strain KLN1
Names used: Erg1; Erg1 protein; Erg1p; squalene epoxidase

Nakano, C.; Motegi, A.; Sato, T.; Onodera, M.; Hoshino, T. Sterol biosynthesis by a prokaryote: first in vitro identification of the genes encoding squalene epoxidase and lanosterol synthase from Methylococcus capsulatus (2007), Biosci. Biotechnol. Biochem., 71, 2543-2550.
Organisms: Methylococcus capsulatus
Protein: MCA2872 (Q603D5)
Natural substrates and products: squalene + reduced cytochrome P450 + O2 -> (S)-squalene-2,3-epoxide + cytochrome P450 + H2O (first step in the cyclic chloesterol biosynthesis)
Substrates and products: squalene + reduced cytochrome P450 + H+ + O2 -> (3S)-squalene-2,3-epoxide + cytochrome P450 + H2O (absolutely stereo- and regiospecific reaction, co-reaction with NADPH-cytochrome P450 reductase)
Cofactors: FAD; reduced cytochrome P450
Activators (+): Triton X-100 (activates at 0.1%)
pH optimum: 7.4 (assay at)
Temperature optimum: 25 °C (assay at)
Cloning: DNA and amino acid sequence determination and analysis, functional expression in Escherichia coli strain BL21(DE3)
Names used: squalene epoxidase

Ruckenstuhl, C.; Poschenel, A.; Possert, R.; Baral, P.K.; Gruber, K.; Turnowsky, F. Structure-function correlations of two highly conserved motifs in Saccharomyces cerevisiae squalene epoxidase (2008), Antimicrob. Agents Chemother., 52, 1496-1499.
Organisms: Saccharomyces cerevisiae
Protein: gene ERG1
Natural substrates and products: squalene + AH2 + O2 -> (S)-squalene-2,3-epoxide + A + H2O
Substrates and products: squalene + AH2 + O2 -> (S)-squalene-2,3-epoxide + A + H2O (the enzyme contains two highly conserved motifs 1 and 2, which flank the FAD cofactor and form part of the interface between cofactor and substrate binding domains in the structure modelling, substrate binding domain structure, overview)
Cofactors: FAD (binding domain structure, the enzyme contains two highly conserved motifs 1 and 2, which flank the FAD cofactor and form part of the interface between cofactor and substrate binding domains in the structure modelling, overview)
Inhibitors (-): ketoconazole (the sensitive of conserved motif 1 mutant enzymes is increased compared tot he wild-type enzyme); naftifine (the sensitive of conserved motif 1 mutant enzymes is increased compared tot he wild-type enzyme); terbinafine (the sensitive of conserved motif 1 mutant enzymes is increased compared tot he wild-type enzyme)
Variants: E60A (site-directed mutagenesis in the highly conserved motif 1, the E60A variant poorly complements growth of KLN1, and shows reduced activity and about 50fold increased sensitivity to terbinafine and naftifine and 5fold to ketoconazole compared to that in the wild type, and confers temperature-sensitive growth); E60Q (site-directed mutagenesis in the highly conserved motif 1, the E60A variant poorly complements growth of KLN1, and shows highly reduced activity and about 50fold increased sensitivity to terbinafine and naftifine and 5fold to ketoconazole compared to that in the wild type, and confers temperature-sensitive growth); G345A (site-directed mutagenesis, the mutation of the highly conserved motif 2 results in increased allylamine sensitivity without cross-sensitivity to ketoconazole, decreased enzyme activity, and induced Erg1p levels compared to the wild-type enzyme); G346A (the mutant exhibits wild-type enzyme activity, steady-state protein levels, and naftifine and ketoconazole sensitivity, but is less sensitive toward terbinafine); G66A (site-directed mutagenesis in the highly conserved motif 1, the mutant shows increased allylamine sensitivity compared to the wild-type enzyme); M348A (site-directed mutagenesis in the highly conserved motif 2, the mutant is more sensitive toward terbinafine and naftifine and slightly more sensitive toward ketoconazole compared to the wild-type enzyme, while enzyme activity is reduced and protein levels are induced); amino acid substitutions in both highly conserved motifs 1 and 2 regions reduce enzyme activity and/or alter allylamine sensitivity, overview; R269 (site-directed mutagenesis, the mutant enzyme shows increased allylamine sensitivity); R340A (site-directed mutagenesis in the highly conserved motif 2, the mutant enzyme shows highly reduced activity compared to the wild-type enzyme)
Subunits: enzyme structure modelling, overview
Names used: Erg1p; squalene epoxidase

Li, L.; Porter, T.D. Hepatic cytochrome P450 reductase-null mice reveal a second microsomal reductase for squalene monooxygenase (2007), Arch. Biochem. Biophys., 461, 76-84.
Organisms: Mus musculus
Natural substrates and products: squalene epoxidase interacts with NADPH-cytochrome P450 reductase and a second microsomal reductase for the conversion of squalene to 2,3(s)-oxidosqualene and to lanosterol in the cholesterol biosynthesis pathway, overview; squalene + AH2 + O2 -> (S)-squalene-2,3-epoxide + A + H2O
Cofactors: FAD
Localisation: endoplasmic reticulum; membrane; microsome
Source tissue: hepatocyte (primary); liver
Variants: in hepatocytes deficent for NADPH-cytochrome P450 reductase, the second microsomal reductase retains about 40% of the full activity for conversion of squalene to 2,3(s)-oxidosqualene with squalene monooxygenase, overview
Subunits: x * 64000
Molecular weight: 64000 Da (x * 64000)

Abe, I.; Abe, T.; Lou, W.; Masuoka, T.; Noguchi, H. Site-directed mutagenesis of conserved aromatic residues in rat squalene epoxidase (2007), Biochem. Biophys. Res. Commun., 352, 259-263.
Organisms: Rattus norvegicus
Reaction and mechanism: squalene + [reduced NADPH-hemoprotein reductase] + O2 = (3S)-2,3-epoxy-2,3-dihydrosqualene + [oxidized NADPH-hemoprotein reductase] + H2O (aromatic amino acid residues located at the substrate-binding domain of the active-site, e.g. Ph223 and Tyr473, control the stereochemical course of the enzyme reaction, mechanism of regio- and stereo-specific epoxidation of squalene to (3S)2,3-oxidosqualene, overview)
Natural substrates and products: squalene + AH2 + O2 -> (3S)-squalene-2,3-epoxide + A + H2O (rate-limiting step in chloesterol biosynthesis)
Substrates and products: (3S)-squalene-2,3-epoxide + AH2 + O2 -> (3S,22S)-2,3-22,23-dioxidosqualene + A + H2O (the wild-type enzyme also catalyzes conversion of (3S)2,3-oxidosqualene to (3S,22S)-2,3-22,23-dioxidosqualene); squalene + AH2 + O2 -> (3S)-squalene-2,3-epoxide + A + H2O (aromatic amino acid residues located at the substrate-binding domain of the active-site, e.g. Ph223 and Tyr473, control the stereochemical course of the enzyme reaction, mechanism of regio- and stereo-specific epoxidation of squalene to (3S)2,3-oxidosqualene, overview)
Cofactors: FAD (sequence determination of the FAD-binding site with the dinucleotide-binding GXGXXG motif, and DG and GD motif)
KM: 0.00425 mM for (3S)-squalene-2,3-epoxide (pH 7.4, 37°C, recombinant His-tagged wild-type enzyme); 0.00987 mM for squalene (pH 7.4, 37°C, recombinant His-tagged wild-type enzyme)
kcat: 0.0075 s-1 for (3S)-squalene-2,3-epoxide (pH 7.4, 37°C, recombinant His-tagged wild-type enzyme); 0.076 s-1 for squalene (pH 7.4, 37°C, recombinant His-tagged wild-type enzyme)
Variants: F203A (site-directed mutagenesis, the mutant shows reduced activity compared to the wild-type enzyme); F223A (site-directed mutagenesis, the mutant shows reduced activity compared to the wild-type enzyme, the F223A mutant no longer accepts (3S)2,3-oxidosqualene as a substrate); F228A (site-directed mutagenesis, the mutant shows reduced activity compared to the wild-type enzyme); F287A (site-directed mutagenesis, the mutant shows reduced activity compared to the wild-type enzyme); F305A (site-directed mutagenesis, the mutant shows reduced activity compared to the wild-type enzyme); F375A (site-directed mutagenesis, the mutant shows reduced activity compared to the wild-type enzyme); F476A (site-directed mutagenesis, the mutant shows reduced activity compared to the wild-type enzyme); F491A (site-directed mutagenesis, the mutant shows reduced activity compared to the wild-type enzyme); F522A (site-directed mutagenesis, the mutant shows reduced activity compared to the wild-type enzyme); F523A (site-directed mutagenesis, the mutant shows reduced activity compared to the wild-type enzyme); Y194A (site-directed mutagenesis, the mutant shows reduced activity compared to the wild-type enzyme); Y209A (site-directed mutagenesis, the mutant shows reduced activity compared to the wild-type enzyme); Y334A (site-directed mutagenesis, the mutant shows reduced activity compared to the wild-type enzyme); Y473A (site-directed mutagenesis, the mutant shows reduced activity compared to the wild-type enzyme, the mutant converts (3S)2,3-oxidosqualene to (3S,22S)2,3-22,23-dioxidosqualene twice more efficiently than wild-type enzyme); Y493A (site-directed mutagenesis, the mutant shows reduced activity compared to the wild-type enzyme); Y528A (site-directed mutagenesis, the mutant shows reduced activity compared to the wild-type enzyme)
pH optimum: 7.4 (assay at)
Temperature optimum: 37 °C (assay at)
Cloning: DNA and amino acid sequence determination and analysis, expression of His-tagged wild-type and mutant enzymes in Escherichia coli strain BL21(DE3)
Purification: recombinant His-tagged wild-type and mutant enzymes from Escherichia coli strain BL21(DE3) by nickel affinity chromatography
Names used: squalene epoxidase

Godio, R.P.; Fouces, R.; Martin, J.F. A squalene epoxidase is involved in biosynthesis of both the antitumor compound clavaric acid and sterols in the basidiomycete H. sublateritium (2007), Chem. Biol., 14, 1334-1346.
Organisms: Hypholoma sublateritium
Protein: a basidiomycete, gene erg1
Natural substrates and products: squalene + AH2 + O2 -> (S)-squalene-2,3-epoxide + A + H2O (oxidosqualene or dioxidosqualene appears to be the branching point for primary metabolism and secondary metabolites in basidiomycetes)
Substrates and products: squalene + AH2 + O2 -> (S)-squalene-2,3-epoxide + A + H2O
Cofactors: cytochrome P450 (required); FAD (required); NADPH (required)
Metals and ions: Fe2+ (a cytochrome P450 enzyme)
Variants: erg1 silencing in Hypholoma sublateritium, by expression of constructions using the gdh promoter of Agaricus bisporus, results in an ergosterol-dependnet phenotype for full growth, overexpression of erg1 results in 32%-97% increment of clavaric acid production, overview

He, F.; Zhu, Y.; He, M.; Zhang, Y. Molecular cloning and characterization of the gene encoding squalene epoxidase in Panax notoginseng (2008), DNA Seq., 19, 270-273.
Organisms: Panax notoginseng
Protein: Q1PID4
Natural substrates and products: squalene + AH2 + O2 -> (S)-squalene-2,3-epoxide + A + H2O (rate-limiting enzyme in the triterpene saponins biosynthetic pathway, overview)
Substrates and products: squalene + AH2 + O2 -> (S)-squalene-2,3-epoxide + A + H2O
Cofactors: FAD; the enzyme sequence contains a Rossmann-dinucleotide binding fold and NAD(P)-binding site
Localisation: membrane (membrane-associated enzyme); microsome (membrane-associated enzyme)
Source tissue: quantitative expression analysis; root (high expression level in roots, especially in 3-year-old roots)
Subunits: x * 59140, sequence calculation
Molecular weight: 59140 Da (x * 59140, sequence calculation)
pI: 8.81 (sequence calculation)
Cloning: DNA and amino acid sequence determination and analysis, quantitative expression analysis, phylogenetic tree
Names used: squalene epoxidase

Motavaze, K.; Namvar, Z.; Emami, M.; Noorbakhsh, F.; Rezaie, S. Molecular characterization of a Squalene epoxidase gene in dermatophyte pathogen Trichophyton tonsurans (2008), Iran. Biomed. J., 12, 55-58.
Organisms: Trichophyton tonsurans
Natural substrates and products: squalene + AH2 + O2 -> (S)-squalene-2,3-epoxide + A + H2O (the enzyme is involved in ergosterol biosynthesis)
Substrates and products: squalene + AH2 + O2 -> (S)-squalene-2,3-epoxide + A + H2O
Source tissue: mycelium
Cloning: cloning from mycelial powder, DNA and amino acid sequence determination and analysis, sequence comparisons

Rasbery, J.M.; Shan, H.; LeClair, R.J.; Norman, M.; Matsuda, S.P.; Bartel, B. Arabidopsis thaliana squalene epoxidase 1 is essential for root and seed development (2007), J. Biol. Chem., 282, 17002-17013.
Organisms: Arabidopsis thaliana
Protein: SQE4 (O65403), SQE2 (O81000), SQE3 (Q8VYH2), SQE1 (Q9SM02) (SQE4 (O65403): gene sq1-4, isozyme SQ4; isozymes SQE1-SQE6; SQE2 (O81000): gene sq1-2, isozyme SQ2; isozymes SQE1-SQE6; SQE3 (Q8VYH2): gene sq1-3, isozyme SQ3; isozymes SQE1-SQE6; SQE1 (Q9SM02): gene sq1-1, isozyme SQ1; isozymes SQE1-SQE6)
Natural substrates and products: Arabidopsis thaliana squalene epoxidase 1 is essential for root and seed development; squalene + AH2 + O2 -> (S)-squalene-2,3-epoxide + A + H2O (production of the precursor for all known angiosperm cyclic triterpenoids, which include membrane sterols, brassinosteroid phytohormones, and non-steroidal triterpenoids, overview)
Substrates and products: squalene + AH2 + O2 -> (S)-squalene-2,3-epoxide + A + H2O
Source tissue: root; seed (developing); seedling
Variants: construction of mutant transgenic plants with defective isozyme SQ1 using the Agrobacterium tumefaciens GV3101 transfection method, sqe1 mutants show severe developmental defects, including reduced root and hypocotyl elongation, adult sqe1-3 and sqe1-4 plants have diminished stature and produce inviable seeds, the sqe1-3 mutant accumulates squalene, consistent with a block in the triterpenoid biosynthetic pathway, phenotypes, overview; construction of mutant transgenic plants with defective isozyme SQ2 using the Agrobacterium tumefaciens GV3101 transfection method, sqe1 mutants show severe developmental defects, including reduced root and hypocotyl elongation, adult sqe1-3 and sqe1-4 plants have diminished stature and produce inviable seeds, the sqe1-3 mutant accumulates squalene, consistent with a block in the triterpenoid biosynthetic pathway, phenotype, overview; construction of mutant transgenic plants with defective isozyme SQ3 using the Agrobacterium tumefaciens GV3101 transfection method, sqe1 mutants show severe developmental defects, including reduced root and hypocotyl elongation, adult sqe1-3 and sqe1-4 plants have diminished stature and produce inviable seeds, the sqe1-3 mutant accumulates squalene, consistent with a block in the triterpenoid biosynthetic pathway. Homozygous sqe1-3 plants are completely infertile whether grown in soil or hydroponically. eed pods of sqe1-3 plants grown hydroponically elongated nearly normally, but sqe1-3 siliques are slightly thinner than wild type and contained shriveled, inviable seeds, phenotypes, overview; construction of mutant transgenic plants with defective isozyme SQ4 using the Agrobacterium tumefaciens GV3101 transfection method, sqe1 mutants show severe developmental defects, including reduced root and hypocotyl elongation, adult sqe1-3 and sqe1-4 plants have diminished stature and produce inviable seeds, the sqe1-3 mutant accumulates squalene, consistent with a block in the triterpenoid biosynthetic pathway, phenotypes, overview
Cloning: gene sq1-1 encoding isozyme SQ1, DNA and amino acid sequence determination and analysis, phylogenetic analysis, expression in enzyme-deficient Saccharomyces cerevisiae strain RXY6.2; gene sq1-2 encoding isozyme SQ2, DNA and amino acid sequence determination and analysis, phylogenetic analysis, expression in enzyme-deficient Saccharomyces cerevisiae strain RXY6.2; gene sq1-4 encoding isozyme SQ4, DNA and amino acid sequence determination and analysis, phylogenetic analysis, expression in enzyme-deficient Saccharomyces cerevisiae strain RXY6.2
Names used: squalene epoxidase 1

Uchida, H.; Sugiyama, R.; Nakayachi, O.; Takemura, M.; Ohyama, K. Expression of the gene for sterol-biosynthesis enzyme squalene epoxidase in parenchyma cells of the oil plant, Euphorbia tirucalli (2007), Planta, 226, 1109-1115.
Organisms: Euphorbia tirucalli
Protein: EtSE1 (A7VJN1)
Source tissue: internode (stem, high enzyme content); leaf (high enzyme content); root; stem (high enzyme content, tissue distribution, in situ analysis, overview)
Cloning: single-copy gene, DNA and amino acid sequence determination and analysis, expression in and complementation of erg1-disrupted Saccharomyces cerevisiae mutant strain KLN1

Hu, F.; Zhong, J. Jasmonic acid mediates gene transcription of ginsenoside biosynthesis in cell cultures of Panax notoginseng treated with chemically synthesized 2-hydroxyethyl jasmonate (2008), Process Biochem., 43, 113-118.
Organisms: Panax notoginseng
Activators (+): 2-hydroxyethyl jasmonate (up-regulation of squalene expoxidase gene transcription)
Inhibitors (-): diethyldithiocarbamate (capable of inhibiting the jasmonic acid biosynthesis and depressing the 2-hydroxyethyl jasmonate-induced up-regulation of squalene epoxide gene expression)
Names used: squalene epoxidase

Gerpe, A.; Alvarez, G.; Benitez, D.; Boiani, L.; Quiroga, M.; Hernandez, P.; Sortino, M.; Zacchino, S.; Gonzalez, M.; Cerecetto, H. 5-Nitrofuranes and 5-nitrothiophenes with anti-Trypanosoma cruzi activity and ability to accumulate squalene (2009), Bioorg. Med. Chem., 17, 7500-7509.
Organisms: Trypanosoma cruzi
Inhibitors (-): 4-(3-phenyl-2-propenyl)piperazine-1-ylamide of 3-(2-furyl)propenoic acid (analysing effect on accumulation of more squalen and less (S)-squalene-2,3-epoxide in Trypanosoma cruzi. Analysing antifungal effect on Microsporum canis C 112, Epidermophyton floccosum C 114, Trichophyton rubrum C 110, Trichophyton mentagrophytes ATCC 9972 and Microsporum gypseum C 115); 4-(3-phenyl-2-propenyl)piperazine-1-ylamide of 3-(5-nitro2-furyl)propenoic acid (analysing effect on accumulation of more squalen and less (S)-squalene-2,3-epoxide in Trypanosoma cruzi. Analysing antifungal effect on Microsporum canis C 112, Epidermophyton floccosum C 114, Trichophyton rubrum C 110, Trichophyton mentagrophytes ATCC 9972 and Microsporum gypseum C 115); 4-allyl-1-(3-furyl-2-propenylidene)thiosemicarbazide (analysing effect on accumulation of more squalen and less (S)-squalene-2,3-epoxide in Trypanosoma cruzi. Analysing antifungal effect on Microsporum canis C 112, Epidermophyton floccosum C 114, Trichophyton rubrum C 110, Trichophyton mentagrophytes ATCC 9972 and Microsporum gypseum C 115); 4-allyl-1-(5-nitrofurfurilydene)thiosemicarbazide (analysing effect on accumulation of more squalen and less (S)-squalene-2,3-epoxide in Trypanosoma cruzi. Analysing antifungal effect on Microsporum canis C 112, Epidermophyton floccosum C 114, Trichophyton rubrum C 110, Trichophyton mentagrophytes ATCC 9972 and Microsporum gypseum C 115); 4-allyl-1-(5-nitrothenylidene)thiosemicarbazide (analysing effect on accumulation of more squalen and less (S)-squalene-2,3-epoxide in Trypanosoma cruzi. Analysing antifungal effect on Microsporum canis C 112, Epidermophyton floccosum C 114, Trichophyton rubrum C 110, Trichophyton mentagrophytes ATCC 9972 and Microsporum gypseum C 115); 4-allyl-1-furfurylidenethiosemicarbazide (analysing effect on accumulation of more squalen and less (S)-squalene-2,3-epoxide in Trypanosoma cruzi. Analysing antifungal effect on Microsporum canis C 112, Epidermophyton floccosum C 114, Trichophyton rubrum C 110, Trichophyton mentagrophytes ATCC 9972 and Microsporum gypseum C 115); 4-allyl-1-thenylidenethiosemicarbazide (analysing effect on accumulation of more squalen and less (S)-squalene-2,3-epoxide in Trypanosoma cruzi. Analysing antifungal effect on Microsporum canis C 112, Epidermophyton floccosum C 114, Trichophyton rubrum C 110, Trichophyton mentagrophytes ATCC 9972 and Microsporum gypseum C 115); 4-allyl-1-[3-(5-nitro-2-furyl)-2-propenylidene] (analysing effect on accumulation of more squalen and less (S)-squalene-2,3-epoxide in Trypanosoma cruzi. Analysing antifungal effect on Microsporum canis C 112, Epidermophyton floccosum C 114, Trichophyton rubrum C 110, Trichophyton mentagrophytes ATCC 9972 and Microsporum gypseum C 115); N-(2-hydroxyethyl)-3-(5-nitro-2-furyl)propenamide (analysing effect on accumulation of more squalen and less (S)-squalene-2,3-epoxide in Trypanosoma cruzi. Analysing antifungal effect on Microsporum canis C 112, Epidermophyton floccosum C 114, Trichophyton rubrum C 110, Trichophyton mentagrophytes ATCC 9972 and Microsporum gypseum C 115); Thiosemicarbazide (analysing effect on accumulation of more squalen and less (S)-squalene-2,3-epoxide in Trypanosoma cruzi. Analysing antifungal effect on Microsporum canis C 112, Epidermophyton floccosum C 114, Trichophyton rubrum C 110, Trichophyton mentagrophytes ATCC 9972 and Microsporum gypseum C 115)
Names used: squalene epoxidase

Helms, M.W.; Kemming, D.; Pospisil, H.; Vogt, U.; Buerger, H.; Korsching, E.; Liedtke, C.; Schlotter, C.M.; Wang, A.; Chan, S.Y.; Brandt, B.H. Squalene epoxidase, located on chromosome 8q24.1, is upregulated in 8q+ breast cancer and indicates poor clinical outcome in stage I and II disease (2008), Br. J. Cancer, 99, 774-780.
Organisms: Homo sapiens
Cloning: mRNA expression of squalene epoxidase is associated with ER+ 7p+/8q+ breast cancer (mRNA analysis of tumor patients)
Names used: SQLE; squalen expoxidase

Seiki, S.; Frishman, W.H. Pharmacologic inhibition of squalene synthase and other downstream enzymes of the cholesterol synthesis pathway: a new therapeutic approach to treatment of hypercholesterolemia (2009), Cardiol. Rev., 17, 70-76.
Organisms: Canis lupus familiaris, Homo sapiens, Nicotiana sp.
Natural substrates and products: squalene + O2 + AH2 -> 2,3 oxidosqualene + A + H2O [Homo sapiens, Canis lupus familiaris, Nicotiana sp.]
Inhibitors (-): NB-598 (decrease of LDL and triglyceride levels, dermatitis-like toxicity; decreases LDL and triglyceride levels, strong side effects (e.g. dermatitis-like toxicity)) [Canis lupus familiaris]; NB-598 (decrease of LDL and triglyceride levels, dermatitis-like toxicity) [Homo sapiens, Nicotiana sp.]
Function: metabolism (part of cholesterol synthesis pathway) [Homo sapiens, Canis lupus familiaris, Nicotiana sp.]
Source tissue: Hep-G2 cell [Homo sapiens]; myoblast [Homo sapiens]
Application: drug development (possible enzyme to inhibit for treatment of hypercholesterolemia, but strong side effects (e.g. dermatitis-like toxicity)) [Canis lupus familiaris]
Names used: squalene epoxidase [Homo sapiens, Canis lupus familiaris, Nicotiana sp.]

Han, J.Y.; In, J.G.; Kwon, Y.S.; Choi, Y.E. Regulation of ginsenoside and phytosterol biosynthesis by RNA interferences of squalene epoxidase gene in Panax ginseng (2009), Phytochemistry, 71, 36-46.
Organisms: Panax ginseng
Protein: SQE2 (B7TWW5), SQE1 (Q75W20) (SQE2 (B7TWW5): PgSQE2; gene PgSQE2; SQE1 (Q75W20): PgSQE1; gene PgSQE1)
Cofactors: FAD (conserved FAD binding sequence motif)
Inhibitors (-): RNA interference of PgSQE1 completely suppresses PgSQE1 transcription and thereby upregulates PgSQE2 expression
Function: metabolism (squalene epoxidase catalyzes the first oxygenation step in phytosterol and triterpenoid saponin biosynthesis and is suggested to represent one of the rate-limiting enzymes in this pathway. Expression of PgSQE1 and PgSQE2 are regulated in a different manner); metabolism (squalene epoxidase catalyzes the first oxygenation step in phytosterol and triterpenoid saponin biosynthesis and is suggested to represent one of the rate-limiting enzymes in this pathway. Expression of PgSQE1 and PgSQE2 are regulated in a different manner, and that PgSQE1 regulates ginsenoside biosynthesis, but not that of phytosterols in Panax ginseng); silencing of PgSQE1 in RNAi roots strongly upregulates PgSQE2 and PNX, cycloartenol synthase, and results in enhanced phytosterol accumulation
Expression: down-regulated (methyl jasmonate treatment suppresses expression of PgSQE2); up-regulated (squalene treatment coordinately upregulates the expression of PgSQE1, and methyl jasmonate treatment enhances the accumulation of PgSQE1 mRNA in roots. Silencing of PgSQE1 in RNAi roots strongly upregulates PgSQE2 and PNX, cycloartenol synthase, and results in enhanced phytosterol accumulation); up-regulated (squalene treatment coordinately upregulates the expression of PgSQE2. Silencing of PgSQE1 in RNAi roots strongly upregulates PgSQE2 and PNX, cycloartenol synthase, and results in enhanced phytosterol accumulation)
Localisation: membrane (PgSQE1 contains 4 putative transmembrane helices); membrane (PgSQE2 contains 3 putative transmembrane helices)
Source tissue: flower; flower bud; flower bud (PgSQE2 mRNA expression); flower bud (weak expression of PgSQE2); leaf; PgSQE1 mRNA abundantly accumulates in all organs. PgSQE1 mRNA accumulates preferentially in vascular bundle tissue and resin ducts of petioles; PgSQE2 is only weakly expressed and preferentially in petioles and flower buds. PgSQE2 mRNAs accumulates preferentially in vascular bundle tissue and resin ducts of petioles; petiole; petiole (PgSQE2 mRNA expression); petiole (weak expression of PgSQE2); root (methyl jasmonate treatment enhanced the accumulation of PgSQE1 mRNA); root (fine roots and root body); vascular bundle (PgSQE2 mRNA expression); whole plant (PgSQE1 mRNA abundantly accumulated in all organs)
Variants: RNA interference of PgSQE1 in transgenic Panax ginseng plants completely suppresses PgSQE1 transcription. Concomitantly, the interference of PgSQE1 results in reduction of ginsenoside production
Subunits: x * 59100, about, sequence calculation; x * 60200, about, sequence calculation
Molecular weight: 59100 Da (x * 59100, about, sequence calculation); 60200 Da (x * 60200, about, sequence calculation)
Cloning: gene PgSQE1, DNA and amino acid sequence determination and analysis, phylogenetic analysis; gene PgSQE2, DNA and amino acid sequence determination and analysis, phylogenetic analysis; methyl jasmonate treatment suppresses PgSQE2 mRNA expression
Names used: PgSQE1; PgSQE2; SQE; squalene epoxidase; squalene epoxidase (coding gene PgSQE1, 537 amino acids); squalene epoxidase (coding gene PgSQE2, 545 amino acids)

Pose, D.; Castanedo, I.; Borsani, O.; Nieto, B.; Rosado, A.; Taconnat, L.; Ferrer, A.; Dolan, L.; Valpuesta, V.; Botella, M.A. Identification of the Arabidopsis dry2/sqe1-5 mutant reveals a central role for sterols in drought tolerance and regulation of reactive oxygen species (2009), Plant J., 59, 63-76.
Organisms: Arabidopsis thaliana
Source tissue: root (drought hypersensitive/squalene epoxidase 1-5 mutant has altered sterol composition in roots but wild-type sterol composition in shoots (GC-MS analysis)); shoot (drought hypersensitive/squalene epoxidase 1-5 mutant has altered sterol composition in roots but wild-type sterol composition in shoots (GC-MS analysis))
Cloning: Arabidopsis drought hypersensitive/squalene epoxidase 1-5 mutant is extremely hypersensitivity to drought stress (squalene epoxidase knocked out), stomatal and root defects of the mutant are associated with altered production of reactive oxygen species
Names used: sqe1; squalene epoxidase (encoded by gene sqe1 in Arabidopsis thaliana)

Nowosielski, M.; Hoffmann, M.; Wyrwicz, L.S.; Stepniak, P.; Plewczynski, D.M.; Lazniewski, M.; Ginalski, K.; Rychlewski, L. Detailed mechanism of squalene epoxidase inhibition by terbinafine (2011), J. Chem. Inf. Model., 51, 455-462.
Organisms: Saccharomyces cerevisiae
Cofactors: FAD (dependent on, binds at a domain with a Rossmann fold, containing the 25GlyXGlyXXGly30 sequence)
Inhibitors (-): terbinafine (noncompetitive inhibition, binding structure analysis, strongest interaction between terbinafine and enzyme stems from hydrogen bonding between hydrogen-bond donors, hydroxyl group of Tyr90 and amine nitrogen atom of terbinafine, mechanism of squalene epoxidase inhibition, overview. Inhibitor identification via docking studies followed by molecular dynamics simulations, based on PDB IDS 2QA1 and 1PBE templates, and quantum interaction energy calculations, overview)
Function: metabolism (squalene epoxidase is a key FAD-dependent enzyme of ergosterol and cholesterol biosynthetic pathways)
Variants: F402L (the point mutation causes terbinafine resistance); F420L (the point mutation causes terbinafine resistance); F430S (the point mutation causes terbinafine resistance); L251F (the point mutation causes terbinafine resistance); mutations of amino acids belonging to the FAD I fingerprint motif, e.g. Gly27Ser and Gly30Ser, reduce the enzyme in vitro activity
Subunits: the enzyme shows a two-domain structure with the FAD cofactor and the substrate binding domains
Crystal structure: analysis of the terbinafine-squalene epoxidase mode of interaction by docking studies followed by molecular dynamics simulations and quantum interaction energy calculations. In the energetically most likely orientation of terbinafine its interaction energy with the protein is ca. 120 kJ/mol. In the favorable position the terbinafine lipophilic moiety is located vertically inside the squalene epoxidase binding pocket with the tert-butyl group oriented toward its center, resulting in squalene epoxidase conformational changes and preventing the natural substrate from being able to bind to the enzyme's active site. Strongest interaction between terbinafine and squalene poxide stems from hydrogen bonding between hydrogen-bond donors, hydroxyl group of Tyr90 and amine nitrogen atom of terbinafine
Application: pharmacology (squalene epoxidase is an attractive potential target for drugs used to inhibit the growth of pathogenic fungi or to lower cholesterol level in humans)
Names used: squalene epoxidase